One subsystem of iCstr1116FB23 (BioModels MODEL2304270004), a genome-scale metabolic model of Corynebacterium striatum: 13 reactions and 17 genes.

reaction | equation | compartment | EC | gene rule | PMID
Enolase | D-Glycerate 2-phosphate ⇌ H2O + Phosphoenolpyruvate | default | 4.2.1.11 | I6I73_03165 | -
Pyruvate kinase | ADP + H+ + Phosphoenolpyruvate → ATP + Pyruvate | default | 2.7.1.40 | I6I73_11895 | -
L-lactate dehydrogenase | L-Lactate + NAD+ ⇌ H+ + NADH + Pyruvate | default | 1.1.1.27 | I6I73_08675 | -
Phosphoenolpyruvate carboxykinase (GTP) | GTP + Oxaloacetate → CO2 + GDP + Phosphoenolpyruvate | default | 4.1.1.32 | I6I73_08905 | -
Phosphoglycerate mutase | D-Glycerate 2-phosphate ⇌ 3-Phospho-D-glycerate | default | 5.4.2.1, 5.4.2.11, 5.4.2.12 | I6I73_08710 or I6I73_10795 or I6I73_06030 or I6I73_06170 | -
Phosphoglycerate kinase | 3-Phospho-D-glycerate + ATP ⇌ 3-Phospho-D-glyceroyl phosphate + ADP | default | 2.7.2.3 | I6I73_01680 | -
Glyceraldehyde-3-phosphate dehydrogenase | Glyceraldehyde 3-phosphate + NAD+ + Phosphate ⇌ 3-Phospho-D-glyceroyl phosphate + H+ + NADH | default | 1.2.1.12, 1.2.1.59 | I6I73_01685 or I6I73_03280 | -
Triose-phosphate isomerase | Dihydroxyacetone phosphate ⇌ Glyceraldehyde 3-phosphate | default | 5.3.1.1 | I6I73_01675 | -
Alcohol dehydrogenase  reverse rxn  acetaldehyde   ethanol | Acetaldehyde + H+ + NADH ⇌ Ethanol + NAD+ | default | 1.1.1.1, 1.1.1.71 | I6I73_00335 or I6I73_02120 or I6I73_03205 | -
Alcohol dehydrogenase (ethanol) | Ethanol + NAD+ ⇌ Acetaldehyde + H+ + NADH | default | 1.1.1.1, 1.1.1.71 | I6I73_03205 | -
Alcohol dehydrogenase (ethanol, NADP) | Ethanol + NADP+ ⇌ Acetaldehyde + H+ + NADPH | default | 1.1.1.1, 1.1.1.184, 1.1.1.2, 1.1.1.21, 1.1.1.71 | I6I73_02120 | -
Aldehyde dehydrogenase (acetaldehyde, NAD) | Acetaldehyde + H2O + NAD+ → Acetate + 2 H+ + NADH | default | 1.2.1.3, 1.2.1.5 | I6I73_08100 or I6I73_09120 | -
Aldehyde dehydrogenase (acetaldehyde, NADP) | Acetaldehyde + H2O + NADP+ → Acetate + 2 H+ + NADPH | default | 1.2.1.-, 1.2.1.4, 1.2.1.5 | I6I73_08100 or I6I73_09120 | -

Genes: I6I73_00335, I6I73_02120, I6I73_03205, I6I73_08100, I6I73_09120, I6I73_03165, I6I73_01685, I6I73_03280, I6I73_08675, I6I73_08905, I6I73_01680, I6I73_08710, I6I73_10795, I6I73_06030, I6I73_06170, I6I73_11895, I6I73_01675

Subsystem: Glycolysis / Gluconeogenesis